Relations of Homo sapiens C1GALT1C1 in Comparative Toxicogenomics Database, through Pathway Commons
Gene-to-gene relations here were derived automatically, often by joining two papers through a shared chemical. They need not mean that one gene acts on the other.

C1GALT1C1 has its expression controlled by INS [PMID 28628672]; NOG [PMID 27188386].
C1GALT1C1 is affected by 3-isobutyl-1-methyl-7H-xanthine [PMID 28628672]; Arsenic [PMID 25304211, 27838757]; N(alpha)-methyl-L-tryptophan [PMID 31054353]; Resveratrol [PMID 23557933]; aflatoxin M1 [PMID 30928695]; all-trans-retinoic acid [PMID 33167477]; aristolochic acid A [PMID 33212167]; benzo[a]pyrene [PMID 27901495]; benzo[e]pyrene [PMID 30157460]; bisphenol A [PMID 28628672]; cisplatin [PMID 27392435, 27594783]; cobalt dichloride [PMID 19376846]; copper(II) sulfate [PMID 19549813]; cyclosporin A [PMID 20106945]; dexamethasone [PMID 25047013, 28628672]; dicrotophos [PMID 28302478]; diethylstilbestrol [PMID 36621641]; dorsomorphin [PMID 27188386]; ethyl methanesulfonate [PMID 23649840]; indometacin [PMID 28628672]; ketoconazole [PMID 36621641]; lead(0) [PMID 19921347]; menadione [PMID 20044591]; methapyrilene [PMID 30157460]; methyl methanesulfonate [PMID 23649840].
C1GALT1C1 is affected by ozone [PMID 35430440]; paracetamol [PMID 21420995, 33387578]; perfluorooctane-1-sulfonic acid [PMID 27153767]; phenobarbital [PMID 19159669]; potassium chromate [PMID 22714537]; quercetin [PMID 21632981]; sodium arsenite [PMID 28595984, 29361514]; trichostatin A [PMID 24935251]; urethane [PMID 28818685]; valproic acid [PMID 27188386].